CRL3 E3 ubiquitin ligase complex, KLHL16 variant
Organism: Homo sapiens
Complex Portal accession: CPX-8102
Also called: CRL3-KLHL16 complex; BCR E3 ubiquitin ligase complex, KLHL16 variant; CRL3-GAN complex; BCR E3 ubiquitin ligase complex, GAN variant
Assembly: Heterohexamer

E3 ubiquitin ligase which catalyzes the transfer of ubiquitin from an E2 enzyme to a substrate bound to a substrate receptor by promoting the formation of an isopeptide bond between the Ub carboxy-terminus and specific lysine side chains on the substrate. RL3-KLHL16 targets include intermediate filament (IF) proteins and epidermal keratins.

Properties: The cullin protein (CUL3) acts as an assembly factor that provides a scaffold for assembly of a RING box-domain protein (RBX1) and a BTB (Bric-a-brac, Tramtrack, and Broad) domain-containing proteins as substrate receptor. The BTB adaptor domain dimerizes and recruits two CUL3 subunits into the CRL3 complex via an 8 amino acid N-terminal extension sequence of CUL3 which enables binding to the 3-box, a two-helix extension of the BTB domain, in a hydrophobic groove centrally located between the BTB and BACK domains of the adaptor. The BTB-containing proteins typically host a second protein-protein interaction domain, so that a single subunit functions as both adaptor and substrate-recognition module.

Gene Ontology: Cul3-RING ubiquitin ligase complex (GO:0031463); ubiquitin protein ligase activity (GO:0061630); proteasome-mediated ubiquitin-dependent protein catabolic process (GO:0043161); ubiquitin binding (GO:0043130)

Components:
- RBX1 (E3 ubiquitin-protein ligase RBX1, UniProt P62877), 2 copies
- CUL3 (Cullin-3, UniProt Q13618), 2 copies
- GAN (Gigaxonin, UniProt Q9H2C0), 2 copies

EC: 2.3.2.32
Reactome: R-HSA-976101
Evidence: biological system reconstruction evidence based on inference from background scientific knowledge used in manual assertion (ECO:0005547)
References: PMID 29481904, PMID 35580799, PMID 29249570, PMID 24959344